Caption: Analysis of structural equation models (SEMs) on root and foliar nutrient variables. Standardized path coefficients (δ) are displayed on line arrows; significant paths are color‐coded in blue if positive, and in red, if negative. R 2 value represents the proportion of total variance explained for the specific dependent variable. (a1): SEMs depicting the regulatory pathway of the controls on root P; (a2): SEMs depicting the regulatory pathway of the controls on root N; (a3): SEMs depicting the regulatory pathway of the controls on root N:P; (b1): SEMs depicting the regulatory pathway of the controls on foliar P; (b2): SEMs depicting the regulatory pathway of the controls on foliar N; (b3): SEMs depicting the regulatory pathway of the controls on foliar N:P. ECM‐PC1: the first principal components of ECM traits by PCA; ECM‐PC2: the second principal components of ECM traits by PCA. MAT: the mean annual temperature; MAP: the mean annual precipitation. Soi‐PC1: the first principal components of soil factors principal component analysis (PCA); Soi‐PC2: the second principal components of soil factors by PCA
Paper: Nutrient trade‐offs mediated by ectomycorrhizal strategies in plants: Evidence from an Abies species in subalpine forests. Lulu Chen, et al. Ecol Evol. 2021 May;11(10):5281-5294. PMC8131813, F2
Pathway figure: Nutrient trade‐offs mediated by ectomycorrhizal strategies in plants: Evidence from an Abies species in subalpine forests
